Pathway: glycolysis
Organism: Escherichia coli O9:H4 (strain HS)

Class: Carbohydrate degradation

Sub-pathway: D-glyceraldehyde 3-phosphate and glycerone phosphate from D-glucose
Step 2 of 4: Glucose-6-phosphate isomerase, gene pgi (EcHS_A4264), UniProt A8A7C4, EC 5.3.1.9
  alpha-D-glucose 6-phosphate = beta-D-fructose 6-phosphate [RHEA:11816]
  Location: Cytoplasm
  Evidence for the pathway: by sequence model
Step 3 of 4: ATP-dependent 6-phosphofructokinase isozyme 1, gene pfkA (EcHS_A4146), UniProt A8A720, EC 2.7.1.11
  beta-D-fructose 6-phosphate + ATP = beta-D-fructose 1,6-bisphosphate + ADP + H(+) [RHEA:16109]
  Cofactors: Mg(2+)
  Regulation: Allosterically activated by ADP and other diphosphonucleosides, and allosterically inhibited by phosphoenolpyruvate.
  Location: Cytoplasm
  Evidence for the pathway: by sequence model

Sub-pathway: D-glyceraldehyde 3-phosphate from glycerone phosphate
Step 1 of 1: Triosephosphate isomerase, gene tpiA (EcHS_A4150), UniProt A8A724, EC 5.3.1.1
  D-glyceraldehyde 3-phosphate = dihydroxyacetone phosphate [RHEA:18585]
  Location: Cytoplasm
  Evidence for the pathway: by sequence model

Sub-pathway: pyruvate from D-glyceraldehyde 3-phosphate
Step 2 of 5: Phosphoglycerate kinase, gene pgk (EcHS_A3084), UniProt A8A466, EC 2.7.2.3
  (2R)-3-phosphoglycerate + ATP = (2R)-3-phospho-glyceroyl phosphate + ADP [RHEA:14801]
  Location: Cytoplasm
  Evidence for the pathway: by sequence model
Step 3 of 5: 2,3-bisphosphoglycerate-dependent phosphoglycerate mutase, gene gpmA (EcHS_A0809), UniProt A7ZY11, EC 5.4.2.11
  (2R)-2-phosphoglycerate = (2R)-3-phosphoglycerate [RHEA:15901]
  Function: Catalyzes the interconversion of 2-phosphoglycerate and 3-phosphoglycerate.
  Evidence for the pathway: by sequence model
Step 3 of 5: Probable phosphoglycerate mutase GpmB, gene gpmB (EcHS_A4631), UniProt A8A8C4, EC 5.4.2.-
  (2R)-2-phosphoglycerate = (2R)-3-phosphoglycerate [RHEA:15901]
  Evidence for the pathway: by sequence model
Step 3 of 5: 2,3-bisphosphoglycerate-independent phosphoglycerate mutase, gene gpmI (EcHS_A3824), UniProt A8A677, EC 5.4.2.12
  (2R)-2-phosphoglycerate = (2R)-3-phosphoglycerate [RHEA:15901]
  Cofactors: Mn(2+)
  Function: Catalyzes the interconversion of 2-phosphoglycerate and 3-phosphoglycerate.
  Evidence for the pathway: by sequence model
Step 4 of 5: Enolase, gene eno (EcHS_A2923), UniProt A8A3R4, EC 4.2.1.11
  (2R)-2-phosphoglycerate = phosphoenolpyruvate + H2O [RHEA:10164]
  Cofactors: Mg(2+)
  Location: Cytoplasm. Secreted. Cell surface
  Function: Catalyzes the reversible conversion of 2-phosphoglycerate (2-PG) into phosphoenolpyruvate (PEP). It is essential for the degradation of carbohydrates via glycolysis.
  Evidence for the pathway: by sequence model
